EC 7.1.1.9: cytochrome-c oxidase (BRENDA) (part 7 of 16)

Inhibitors (-) (continued):
- CN- (0.003 mM, 50% inhibition); Pseudomonas sp. [Fukumori 1985]
- CN- (0.004 mM, 50% inhibition of tuna cytochrome c oxidation); Starkeya novella [Yamanaka 1980]
- CN- (0.012 mM, 50% inhibition); Magnetospirillum magnetotacticum [Tamegai 1994]
- CN- (0.02 mM, inhibition of peroxynitrite reduction); Bos taurus [Sharpe 1998]
- CN- (0.1 mM, 96% inhibition); Bacillus sp. PS3 [Sone 1979]
- CN- (0.13 mM, 50% inhibition of horse cytochrome c oxidation, 0.08 mM 50% inhibition of horse and Candida krusei cytochrome c oxidation in the presence of cardiolipin, 0.06 mM, 50% inhibition of Candida krusei cytochrome c oxidation, 0.05 mM, 50% inhibition of Nitrosomonas europaea cytochrome c oxidation); Nitrosomonas europaea [Yamazaki 1985]
- CN- (10 mM, complete inhibition); Rattus norvegicus [Rascati 1979]
- CN- (heme-binding inhibitor, noncompetitive vs. O2 and cytochrome c); eukaryota [Nicholls 1974]
- CN- (mixed inhibitor); eukaryota [Collman 2009a]
- CO; Bos taurus [Muramoto 2010]
- CO (competitive and reversible); Bos taurus [Cooper 2003]
- CO (competitive inhibitor); eukaryota [Collman 2009a]
- CO (competitive vs. O2); Bos taurus, eukaryota, Trichormus variabilis, Bacteria, Rattus norvegicus [Nicholls 1974, Wastyn 1988, Häfele 1988, Brunori 1987b, Rascati 1979]
- CO (inhibits cytochrome c oxidase activity by 50%. Acts via inhibition of cytochrome c oxidase leading to the generation of low levels of reactive oxygen species that in turn mediate subsequent adaptive signaling. CO inhibits cytochrome c oxidase, while maintaining cellular ATP levels and increasing mitochondrial membrane potential); Mus musculus [Zuckerbraun 2007]
- CO (significantly decreases myocardial CcOX activity. CcOX I protein levels significantly decrease following CO exposure while enzyme turnover number and CcOX I mRNA levels remain unchanged. Decreased CcOX activity following CO inhalation is likely due to decreased heme aa3 and CcOX subunit I content); Mus musculus [Iheagwara 2007]
- cyanide; Methylobacillus flagellatus KT, Bos taurus, Rattus norvegicus [Strom 2004, Vygodina 2007, Jekabsone 2007]
- cyanide Pseudomonas fluorescens strain CHA0 can kill Odontotermes obesus by inhibiting cytochrome c oxidase of the termite respiratory chain with the pseudomonad metabolite cyanide after a 2 h incubation period Odontotermes obesus; Odontotermes obesus [Devi 2009]
- Dicyclohexylcarbodiimide; Bos taurus [Brunori 1987a]
- Dicyclohexylcarbodiimide (inhibition of redox-linked proton translocation); Mammalia [Brunori 1987a]
- diethylenetriamine-NONOate; Rattus norvegicus [Jekabsone 2007]
- dodecyl beta-D-maltopyranoside; Cereibacter sphaeroides [Hiser 2013]
- EDTA; Streptomyces viridochromogenes [Trubitsina 2015]
- ethylene glycol (inhibits by reducing electron flow between cytochrome a and cytochrome a3); Bos taurus [Kornblatt 2003]
- F-; Bos taurus, eukaryota [Nicholls 1974]
- ferricytochrome c; eukaryota [Nicholls 1974]
- Hg2+ (cytochrome c oxidase activities of strains AP19-3 and ATCC 23270 are completely inhibited by 0.001 mM and 0.005 mM. Strain MON-1 is inhibited 33% by 0.005 mM, and 70% by 0.010 mM); Acidithiobacillus ferrooxidans [Sugio 2008]
- high ionic strength (above 200 mM KCl); Cereibacter sphaeroides [Azzi 1986, Gennis 1982]
- HIV-1 neurotoxin trans activator of transcription protein (inhibits the electron transport chain in a concentration-dependent manner. A concentration of 5 ng/ml, 50 ng/ml, and 10 microg/ml inhibit activity to 84, 47, and 35% of control, respectively); Rattus norvegicus [Norman 2007]
- KCl (20 mM, 50% inhibition); Bacillus subtilis [De Vrij 1983]
- KCl (50 mM, 50% inhibition); Ipomoea batatas [Maeshima 1987, Maeshima 1978]
- KCN (1 mM completely inhibits); Rattus norvegicus [Guo 2007]
- KCN (1 mM inhibits all terminal oxidases excepting the CIO quinol oxidase and lead to reduced NADH oxidation between 2.5- and 4fold); Pseudomonas putida [Ugidos 2008]
- KCN (1 mM results in a sustained 50% loss of activity following 24, 48 and 72 h of culture); Homo sapiens [Hargreaves 2007]
- Lithium diiodosalicylate; Rhodopseudomonas palustris [King 1976]
- lithocholate; Cereibacter sphaeroides [Hiser 2013]
- lysophophatidylcholine; Cereibacter sphaeroides [Hiser 2013]
- miltefosine (inhibits in a dose-dependent manner. CcO appears to be an important target, as inhibition by this drug runs parallel to the alteration of processes such as O2 consumption and mitochondrial membrane potential, as well as the drop in ATP levels); Leishmania donovani [Luque-Ortega 2007]
- N,N-Dimethyllauryl amine oxide; Rhodopseudomonas palustris [King 1976]
- N3-; Leptolyngbya foveolarum [Häfele 1989]
- N3- (non-competitive inhibitor); eukaryota [Collman 2009a]
- NaCN (1 mM completely inhibits mercury volatilization activities with reduced cytochrome c and 2,3,5,6-tetramethyl-p-phenylendiamine in strain MON-1); Acidithiobacillus ferrooxidans [Sugio 2008]
- NaN3; Bos taurus, Beta vulgaris, Nicotiana tabacum, Vitis vinifera [Borutaite 2007, Wishkerman 2011]
- NaN3 (reduces COx activity in homogenates of the cortex and hippocampus by 40% and 37% respectively, 4 weeks after pump implantation); Rattus norvegicus [Luques 2007]
- NH2OH (3 mM, 80% inhibition); Bacillus sp. PS3 [Sone 1979]
- nitric oxide (competitive and reversible. Nanomolar levels inhibit the enzyme by competing with oxygen at the enzymes heme-copper active site. This raises the Km for cellular respiration into the physiological range); Bos taurus [Cooper 2003]
- nitric oxide (nitric oxide generated from NaNO2 decreases cellular oxygen consumption and inhibits CcOX activity); Rattus norvegicus [Leavesley 2010]
- nitric oxide (nitric oxide that is not inactivated inhibits the cytochrome c oxidase, reducing the enzyme and lowering O2 consumption); Homo sapiens [Unitt 2010]
- nitric oxide (partial inhibition of cytochrome-c oxidase by nitric oxide leads to an accumulation of reduced cytochrome c and to an increase in electron flux through the enzyme population not inhibited by nitric oxide); Homo sapiens [Palacios-Callender 2007]
- nitric oxide (steady-state and kinetic modeling of inhibition. NO interacts with either ferrous heme iron or oxidized copper, but not both simultaneously. The affinity of NO for the oxygen-binding ferrous heme site is 0.2 nM); Bos taurus [Mason 2006]
- NO; Bos taurus [Sharpe 1998, Muramoto 2010]
- NO (competitive inhibitor); eukaryota [Collman 2009a]
- NO (competitive vs. O2); Bos taurus [Nicholls 1974]
- NO (increased NO production after traumatic brain injury triggers inhibition of CcO. Traumatic brain injury leads to CcO inhibition and dramatically decreased ATP levels in brain cortex. CcO inhibition can be partially restored by application of iNOS antisense oligonucleotides prior to traumatic brain injury, which leads to a normalization of ATP levels similar to the controls); Rattus norvegicus [Huettemann 2008]
- NO (inhibits cytochrome oxidase in competition with oxygen. Hypoxia (2% O2) markedly inhibits cytochrome oxidase activity (relative to normoxia), and N-4S-4-amino-5-2-aminoethylaminopentyl-N'-nitroguanidine reverses this inhibition in the presence of hypoxia, but has no effect in normoxia); Rattus norvegicus [Jekabsone 2007]
- NO (irreversibly inhibits in a reverse oxygen concentration-dependent manner. COX activity is decreased from 51.3% at 0.2 mM and to 3.8% at 0.025 mM. Inhibition is dramatically protected by a peroxynitrite scavenger, which is formed from the reaction of NO with cytochrome oxidase at low oxygen concentration, and that is involved in irreversible cytochrome oxidase inactivation. Nitroxyl anion scavenger potently protects the irreversible inhibition, whereas a superoxide dismutase does not provide protective effect, suggesting that the peroxynitrite is formed from nitroxyl anion rather than the reaction of NO with superoxide); Rattus norvegicus [Parihar 2008]
- NO (simple dynamic steady-state non-equilibrium model. Binding to the oxidase is always proportional to the degree of inhibition of oxygen consumption. Primary effect of NO binding to the oxidised enzyme is to convert NO to nitrite, rather than to inhibit enzyme activity); synthetic construct [Cooper 2008]
- NO2- (competitive inhibitor); eukaryota [Collman 2009a]
- nonionic detergents; Nitrosomonas europaea [Yamazaki 1988]
- peroxynitrite (0.1 mM, complete inhibition); Bos taurus [Sharpe 1998]
- phosphate; Bos taurus, Thermus thermophilus, Bacillus sp. PS3, Nitrobacter winogradskyi [Nicholls 1974, Hon-nami 1984, Sone 1982, Yamanaka 1981]
- phosphate (more than 10 mM); Thermus thermophilus, Rhodopseudomonas palustris [Hon-nami 1980, King 1976]
- phosphate (more than 15 mM); Ipomoea batatas [Maeshima 1987]
- phosphate (more than 70 mM); Rattus norvegicus [Rascati 1979]
- phosphate (not with yeast cytochrome c); Starkeya novella [Yamanaka 1980]
- poly-L-lysine (complete inhibition of horse and Candida krusei cytochrome c oxidation with 0.0001 mM and 0.002 mM poly-L-lysine, respectively); Nitrosomonas europaea [Yamazaki 1988]
- potassium cyanide; Rattus norvegicus, Mus musculus [Norman 2007, Hayzoun 2007]
- potassium cyanide (0.25 mM potassium cyanide completely and reversibly inhibits both the electron and proton transport function of COX, the addition of 60 mM pyruvate induces the maximal recovery of both parameters to 60-80% of the original values. Low KCN concentrations of up to 0.005 mM lead to a profound, 30fold decrease of COX affinity for oxygen); Rattus norvegicus [Nuskova 2010]
- potassium cyanide (2 mM inhibits electron flow from complex IV to oxygen); Mus musculus [Li 2007]
- potassium cyanide (cyanide binds to the binuclear heme center of cytochrome c oxidase, complete inhibition at 0.02 mM, pretreatment with NaNO2 reverses potassium cyanide-mediated inhibition of CcOX activity); Rattus norvegicus [Leavesley 2010]
- Salicyl aldoxime; Synechococcus elongatus PCC 7942 = FACHB-805, Trichormus variabilis [Peschek 1989, Wastyn 1988]
- siRNA (small interfering RNA against Vb selectively lowers COX Vb expression in HeLa-80 cells, increases mitochondrial reactive oxygen species generation, decreases COX activity 60-80%, and diminishes viability under 80% (but not 20%) O2); Homo sapiens [Campian 2007]
- Sodium azide (5 mM inhibits electron flow from complex IV to oxygen); Mus musculus [Li 2007]
- Sodium azide (the addition of 0.5 mM sodium azide at 0.1 mM O2during the initial purging process results in a maximal reduction in cytochrome c oxidase redox state); Homo sapiens [Unitt 2010]
- sodium deoxycholate; Rhodopseudomonas palustris [King 1976]
- Sulfide; Bos taurus [Nicholls 1974]
- Sulfide (heme-binding inhibitor, noncompetitive vs. O2 and cytochrome c); eukaryota [Nicholls 1974]
- theophylline (at therapeutic concentrations used for asthma relief, theophylline causes inhibition of the lung enzyme and decreases cellular ATP levels, suggesting a mechanism for its clinical action); Bos taurus [Lee 2005]
- trans-[RuCl2(3,4-pyridinedicarboxylic acid)4]Cl (inhibits COX activity in kidney); Rattus norvegicus [Victor 2007]
- trans-[RuCl2(3-pyridinecarboxylic acid)4] (inhibits COX activity in heart and kidney); Rattus norvegicus [Victor 2007]
- trans-[RuCl2(4-pyridinecarboxylic acid)4] (inhibits COX activity in hippocampus, heart, liver and kidney); Rattus norvegicus [Victor 2007]
- Triton X-100; Bos taurus, Cereibacter sphaeroides [Lee 1995, Hiser 2013]
- Triton X-100 (0.3%, 50% inhibition); Ipomoea batatas [Maeshima 1987, Maeshima 1978]
- Tumor necrosis factor alpha (leads to an ca. 60% reduction in CcO activity in hepatocyte homogenates. Shows no direct effect on CcO activity using purified CcO. CcO isolated after tumor necrosis factor alpha treatment shows tyrosine phosphorylation on CcO catalytic subunit I and is ca. 50 and 70% inhibited at high cytochrome c concentrations in the presence of allosteric activator ADP and inhibitor ATP, respectively); Bos taurus [Samavati 2008]
- Tumor necrosis factor alpha (leads to reduction in CcO activity in hepatocyte homogenates. Shows no direct effect on CcO activity using isolated mitochondria CcO); Mus musculus [Samavati 2008]
- Tween 20 (0.5%, 40% inhibition); Thermus thermophilus [Hon-nami 1984]
- Tween 80 (0.5% 60% inhibition); Thermus thermophilus [Hon-nami 1984]
- Zn2+ (reaction of enzyme in detergent solution and reconstituted in phospholipid vesicles. At concentrations of Zn2+ below 0.25 mM at the outside of the vesicles, transistion rates between intermediates is not altered. Zn2+ ions bind on both sides of the enzyme and binding at the proton output side selectively impairs proton release during the transition of peroxy intermediate to oxo-ferryl intermediate); Cereibacter sphaeroides [Faxen 2006]
- Zn2+ (the Glu-101/His-96 site of subunit II as the site of metal binding inhibits the uptake of protons into the K pathway. Subunit III contributes to zinc binding and/or inhibition of the D pathway); Cereibacter sphaeroides [Qin 2007]
- Zn2+ tetrahedral coordination of Zn2+ with two N-histidine imidazoles, one N-histidine imidazol or N-lysine and one O-COOH, possibly located at the entry site ogf the proton conducting D pathway; tetrahedral coordination site(s) for Zn2+ with two N-histidine imidazoles, one N-histidine imidazol or N-lysine and one O-COOH (glutamate or aspartate), possibly located at the entry site of the proton conducting D pathway in the oxidase and involved in inhibition of the oxygen reduction catalysis and proton pumping by internally trapped zinc. Presence of ZnCl2 during liposome reconstitution of cytochrome c oxidase has no effect on the sidedness of the incorporated COX, neither increases the residual amount of soluble COX; Bos taurus [Francia 2007]

Ki:
- 0.00035 mM for CN-; Micrococcus luteus [Artzabatov 1987]
- 0.0004 mM for CN-; Leptolyngbya foveolarum [Häfele 1989]
- 0.0005 mM for CN-; Trichormus variabilis [Häfele 1988]
- 0.0007 mM for CN- (horse cytochrome c as electron donor); Erythrobacter longus [Fukumori 1987]
- 0.0026 mM for CN-; Helicobacter pylori [Tsukita 1999]
- 0.0035 mM for ferricytochrome c (at pH 8.0); eukaryota [Nicholls 1974]
- 0.0045-0.005 mM for cyanide; Methylobacillus flagellatus KT [Strom 2004]
- 0.0079 mM for ferricytochrome c (at pH 7.0); eukaryota [Nicholls 1974]
- 0.0083 mM for ferricytochrome c (at pH 6.0); eukaryota [Nicholls 1974]
- 1.75 mM for N3-; Leptolyngbya foveolarum [Häfele 1989]

IC50:
- 0.001 mM for CN-; Homo sapiens [Murray 2007]
- 0.0083 mM for 4-hydroxynonenal; Rattus norvegicus [Kaplan 2007]

KM:
- comparison of high and low affinity Km values at low ionic strength with Rhodobacter spaeroides and horse cytochrome c of wild-type and various mutants; Cereibacter sphaeroides [Zhen 1999]
- enzyme exhibits positive cooperativity at low ionic strength, increasing the KCl concentration to 25 mM causes loss of cooperativity; Bacillus subtilis [De Vrij 1986]
- 0.00002 mM for ferrocytochrome c (biphasic kinetic with 2 different Km values); Nitrobacter winogradskyi [Ludwig 1987]
- 0.000023 mM for reduced cytochrome c551 (mutant enzyme E116Q, at 40°C, 200 mM KCl, 1 mM MgSO4, 1 mM sodium phosphate buffer, pH 6.8); Geobacillus thermodenitrificans [Kabashima 2010]
- 0.000026 mM for reduced cytochrome c551 (wild type enzyme, at 40°C, 200 mM KCl, 1 mM MgSO4, 1 mM sodium phosphate buffer, pH 6.8); Geobacillus thermodenitrificans [Kabashima 2010]
- 0.000035 mM for reduced cytochrome c551 (mutant enzyme E84Q, at 40°C, 200 mM KCl, 1 mM MgSO4, 1 mM sodium phosphate buffer, pH 6.8); Geobacillus thermodenitrificans [Kabashima 2010]
- 0.00004 mM for O2; Helicobacter pylori [Tsukita 1999]
- 0.000044 mM for reduced cytochrome c551 (mutant enzyme D49N, at 40°C, 200 mM KCl, 1 mM MgSO4, 1 mM sodium phosphate buffer, pH 6.8); Geobacillus thermodenitrificans [Kabashima 2010]
- 0.00005 mM for ferrocytochrome c (high affinity Km, kidney, heart, and muscle enzyme, at 27 mM ionic strength); Bos taurus [Sinjorgo 1987a]
- 0.00005 mM for ferrocytochrome c (high-affinity Km); Homo sapiens [Sinjorgo 1987b]
- 0.000059 mM for reduced cytochrome c551 (mutant enzyme E66Q, at 40°C, 200 mM KCl, 1 mM MgSO4, 1 mM sodium phosphate buffer, pH 6.8); Geobacillus thermodenitrificans [Kabashima 2010]
- 0.00006 mM for ferrocytochrome c (biphasic kinetic, high-affinity phase Km); Triticum aestivum [Peiffer 1990]
- 0.000063 mM for reduced cytochrome c551 (mutant enzyme E139Q, at 40°C, 200 mM KCl, 1 mM MgSO4, 1 mM sodium phosphate buffer, pH 6.8); Geobacillus thermodenitrificans [Kabashima 2010]
- 0.00007 mM for ferrocytochrome c (high affinity Km, liver enzyme, at 27 mM ionic strength); Bos taurus [Sinjorgo 1987a]
- 0.000074 mM for reduced cytochrome c551 (mutant enzyme E68Q, at 40°C, 200 mM KCl, 1 mM MgSO4, 1 mM sodium phosphate buffer, pH 6.8); Geobacillus thermodenitrificans [Kabashima 2010]
- 0.0001 mM for reduced cytochrome c551 (mutant enzyme E64Q, at 40°C, 200 mM KCl, 1 mM MgSO4, 1 mM sodium phosphate buffer, pH 6.8); Geobacillus thermodenitrificans [Kabashima 2010]
- 0.00012 mM for ferrocytochrome c (heart enzyme, high affinity Km, in the presence of 0.04% deoxycholate and 0.04% lipid); Bos taurus [Merle 1982]
- 0.000154 mM for reduced cytochrome c551 (mutant enzyme D99N, at 40°C, 200 mM KCl, 1 mM MgSO4, 1 mM sodium phosphate buffer, pH 6.8); Geobacillus thermodenitrificans [Kabashima 2010]
- 0.00016 mM for ferrocytochrome c (liver enzyme, high affinity Km, in the presence of 0.04% deoxycholate and 0.04% lipid); Bos taurus [Merle 1982]
- 0.00071 mM for ferrocytochrome c (heart enzyme, low affinity Km, in the presence of 0.04% deoxycholate and 0.04% lipid); Bos taurus [Merle 1982]
- 0.0009 mM for ferrocytochrome c553; Helicobacter pylori [Tsukita 1999]
- 0.001 mM for O2; Bos taurus [Brunori 1987b]
- 0.00126 mM for ferrocytochrome c (2 Km values for horse heart, Neurospora crassa, Saccharomyces cerevisiea and Candida krusei cytochrome c); Dictyostelium discoideum [Bisson 1985]
- 0.0013 mM for ferrocytochrome c (horse heart cytochrome c, chymotrypsin treated enzyme); Paracoccus denitrificans [Muller 1988]
- 0.00132 mM for ferrocytochrome c (horse heart cytochrome c, high-affinity Km, 30 mM ionic strength); Saccharomyces cerevisiae [Geier 1995]
- 0.0014 mM for ferrocytochrome c (horse heart cytochrome c); Paracoccus denitrificans [Muller 1988]
- 0.00148 mM for ferrocytochrome c (liver enzyme, low affinity Km, in the presence of 0.04% deoxycholate and 0.04% lipid); Bos taurus [Merle 1982]
- 0.0017 mM for ferrocytochrome c (horse cytochrome c, presence of cardiolipin); Nitrosomonas europaea [Numata 1989]
- 0.0017 mM for ferrocytochrome c (horse heart cytochrome c, in the presence of 0.1% Triton X-100 and 2 mg/ml asolectin, chymotrypsin treated enzyme); Paracoccus denitrificans [Muller 1988]
- 0.0018 mM for ferrocytochrome c (horse cytochrome c, in the presence of cardiolipin); Nitrosomonas europaea [Numata 1989]
- 0.002 mM for ferrocytochrome c; Bacillus subtilis [Ludwig 1987]
- 0.002 mM for ferrocytochrome c (Saccharomyces cerevisiae cytochrome c); Bacillus subtilis [De Vrij 1983]
- 0.002 mM for ferrocytochrome c (low-affinity Km); Homo sapiens [Sinjorgo 1987b]
- 0.002 mM for ferrocytochrome c (yeast cytochrome c); Thermus thermophilus [Ludwig 1987]
- 0.002-0.003 mM for ferrocytochrome c552; Thermus thermophilus [Ludwig 1987]
- 0.0021 mM for ferrocytochrome c (horse heart cytochrome c, in the presence of 0.1% Triton X-100 and 2 mg/ml asolectin); Paracoccus denitrificans [Muller 1988]
- 0.0022 mM for ferrocytochrome c552; Thermus thermophilus [Fee 1986]
- 0.003 mM for ferrocytochrome c550 (Magnetospirillum magnetotacticum cytochrome c550); Magnetospirillum magnetotacticum [Tamegai 1994]

References:
[Maeshima 1987] Maeshima, M.; Hattori, T.; Asahi, T. Purification of complexes II and IV from plant mitochondria (1987), Methods Enzymol., 148, 491-501.
[Brunori 1987a] Brunori, M.; Antonini, G.; Malatesta, F.; Sarti, P.; Wilson, M.T. Cytochrome-c oxidase. Subunit structure and proton pumping (1987), Eur. J. Biochem., 169, 1-8.
[Ludwig 1987] Ludwig, B. Cytochrome c oxidase in prokaryotes (1987), FEMS Microbiol. Rev., 46, 41-56.
[Nicholls 1974] Nicholls, P.; Chance, B. Cytochrome c oxidase (1974), Mol. Mech. Oxygen Activ. (Hayaishi, O., ed.) Academic Press, New York, , 479-534.
[Peiffer 1990] Peiffer, W.E.; Ingle, R.T.; Ferguson-Miller, S. Structurally unique plant cytochrome c oxidase isolated from wheat germ, a rich source of plant mitochondrial enzymes (1990), Biochemistry, 29, 8696-8701.
[Häfele 1989] Häfele, U.; Scherer, S.; Böger, P. Cytochrome c oxidase of the cyanobacterium Phormidium foveolarum (1989), Z. Naturforsch. C, 44, 378-383.
[Peschek 1989] Peschek, G.A.; Wastyn, M.; Trnka, M.; Molitor, V.; Fry, I.V.; Packer, L. Characterization of the cytochrome c oxidase in isolated and purified plasma membranes from the cyanobacterium Anacystis nidulans (1989), Biochemistry, 28, 3057-3063.
[Numata 1989] Numata, M.; Yamazaki, T.; Fukumori, Y.; Yamanaka, T. Some properties of Nitrosomonas europaea cytochrome c oxidase (aa3-type) which lacks CuA (1989), J. Biochem., 105, 245-248.
[Wastyn 1988] Wastyn, M.; Achatz, A.; Molitor, V.; Peschek, G.A. Respiratory activities and aa3-type cytochrome oxidase in plasma and thylakoid membranes from vegetative cells and heterocysts of the cyanobacterium Anabaena ATCC 29413 (1988), Biochim. Biophys. Acta, 935, 217-224.
[Häfele 1988] Häfele, U.; Scherer, S.; Böger, P. Cytochrome aa3 from heterocysts of the cyanobacterium Anabaena variabilis: isolation and spectral characterization (1988), Biochim. Biophys. Acta, 934, 186-190.
[Fee 1986] Fee, J.A.; Kuila, D.; Mather, M.W.; Yoshida, T. Respiratory proteins from extremely thermophilic, aerobic bacteria (1986), Biochim. Biophys. Acta, 853, 153-185.
[Muller 1988] Muller, M.; Schläpfer, B.; Azzi, A. Preparation of a one-subunit cytochrome oxidase from Paracoccus denitrificans: spectral analysis and enzymatic activity (1988), Biochemistry, 27, 7546-7551.
[Yamazaki 1988] Yamazaki, T.; Fukumori, Y.; Yamanaka, T. Catalytic properties of cytochrome c oxidase purified from Nitrosomonas europaea (1988), J. Biochem., 103, 499-503.
[Fukumori 1987] Fukumori, Y.; Watanabe, K.; Yamanaka, T. Cytochrome aa3 from the aerobic photoheterotroph Erythrobacter longus: purification, and enzymatic and molecular features (1987), J. Biochem., 102, 777-784.
[Brunori 1987b] Brunori, M.; Antonini, G.; Malatesta, F.; Sarti, P.; Wilson, M.T. Structure and function of cytochrome oxidase: a second look (1987), Adv. Inorg. Biochem., 7, 93-154.
[Artzabatov 1987] Artzabatov, V.; Muller, M.; Azzi, A. Isolation and partial characterization of the cytochrome c oxidase of Micrococcus luteus (lysodeikticus) (1987), Arch. Biochem. Biophys., 257, 476-480.
[Sinjorgo 1987a] Sinjorgo, K.M.C.; Durak, I.; Dekker, H.L.; Edel, C.M.; Hakvoort, T.B.M.; van Gelder, B.F.; Muijsers, A.O. Bovine cytochrome c oxidases, purified from heart, skeletal muscle, liver and kidney, differ in the small subunits but show the same reaction kinetics with cytochrome c (1987), Biochim. Biophys. Acta, 893, 251-258.
[Sinjorgo 1987b] Sinjorgo, K.M.C.; Hakvoort, T.B.M.; Durak, I.; Draijer, J.W.; Post, J.K.P.; Muijsers, A.O. Human cytochrome c oxidase isoenzymes from heart and skeletal muscle: purification and properties (1987), Biochim. Biophys. Acta, 850, 144-150.
[De Vrij 1986] De Vrij, W.; Poolman, B.; Konings, W.N.; Azzi, A. Purification, enzymatic properties, and reconstitution of cytochrome-c oxidase from Bacillus subtilis (1986), Methods Enzymol., 126, 159-173.
[Azzi 1986] Azzi, A.; Gennis, R.B. Purification of the aa3-type cytochrome-c oxidase from Rhodopseudomonas sphaeroides (1986), Methods Enzymol., 126, 138-145.
[Yamazaki 1985] Yamazaki, T.; Fukumori, Y.; Yamanaka, T. Cytochrome a1 of Nitrosomonas europaea resemble aa3-type cytochrome c oxidase in many respects (1985), Biochim. Biophys. Acta, 810, 174-183.
[Bisson 1985] Bisson, R.; Schiavo, G.; Papini, E. Cytochrome c oxidase from the slime mold Dictyostelium discoideum: purification and characterization (1985), Biochemistry, 24, 7845-7852.
[Fukumori 1985] Fukumori, Y.; Nakayama, K.; Yamanaka, T. Cytochrome c oxidase of Pseudomonas AM 1: purification, and molecular and enzymatic properties (1985), J. Biochem., 98, 493-499.
[Hon-nami 1984] Hon-nami, K.; Oshima, T. Purification and characterization of cytochrome c oxidase from Thermus thermophilus HB8 (1984), Biochemistry, 23, 454-460.
[De Vrij 1983] De Vrij, W.; Azzi, A.; Konings, W.N. Structural and functional properties of cytochrome c oxidase from Bacillus subtilis W23 (1983), Eur. J. Biochem., 131, 97-103.
[Sone 1982] Sone, N.; Yanagita, Y. A cytochrome aa3-type terminal oxidase of a thermophilic bacterium. Purification, properties and proton pumping (1982), Biochim. Biophys. Acta, 682, 216-226.
[Merle 1982] Merle, P.; Kadenbach, B. Kinetic and structural differences between cytochrome c oxidases from beef liver and heart (1982), Eur. J. Biochem., 125, 239-244.
[Gennis 1982] Gennis, R.B.; Casey, R.P.; Azzi, A.; Ludwig, B. Purification and characterization of the cytochrome c oxidase from Rhodopseudomonas sphaeroides (1982), Eur. J. Biochem., 125, 189-195.
[Yamanaka 1981] Yamanaka, T.; Kamita, Y.; Fukumori, Y. Molecular and enzymatic properties of cytochrome aa3-type terminal oxidase derived from Nitrobacter agilis (1981), J. Biochem., 89, 265-273.
[Yamanaka 1980] Yamanaka, T.; Fujii, K. Cytochrome a-type terminal oxidase derived from Thiobacillus novellus. Molecular and enzymatic properties (1980), Biochim. Biophys. Acta, 591, 53-62.
[Hon-nami 1980] Hon-nami, K.; Oshima, T. Cytochrome oxidase from an extreme thermophile. Thermus thermophilus HB8 (1980), Biochem. Biophys. Res. Commun., 92, 1023-1029.
[Sone 1979] Sone, N.; Ohyana, T.; Kagawa, Y. Thermostable single-band cytochrome oxidase (1979), FEBS Lett., 106, 39-42.
[Rascati 1979] Rascati, R.J.; Parsons, P. Purification and characterization of cytochrome c oxidase from rat liver mitochondria (1979), J. Biol. Chem., 254, 1586-1593.
[Maeshima 1978] Maeshima, M.; Asahi, T. Purification and characterization of sweet potato cytochrome c oxidase (1978), Arch. Biochem. Biophys., 187, 423-430.
[King 1976] King, M.T.; Drews, G. Isolation and partial characterization of the cytochrome oxidase from Rhodopseudomonas palustris (1976), Eur. J. Biochem., 68, 5-12.
[Tamegai 1994] Tamegai, H.; Fukumori, Y. Purification, and some molecular and enzymic features of a novel ccb-type cytochrome c oxidase from a microaerobic denitrifier, Magnetospirillum magnetotacticum (1994), FEBS Lett., 347, 22-26.
[Geier 1995] Geier, B.M.; Schagger, H.; Ortwein, C.; Link, T.A.; Hagen, W.R.; Brandt, U.; Von Jagow, G. Kinetic properties and ligand binding of the eleven-subunit cytochrome-c oxidase from Saccharomyces cerevisiae isolated with a novel large-scale purification method (1995), Eur. J. Biochem., 227, 296-302.
[Lee 1995] Lee, J.Y.; Lee, S.J. Enzymic properties of cytochrome oxidase from bovine heart and rat tissues (1995), J. Biochem. Mol. Biol., 28, 254-260.
[Sharpe 1998] Sharpe, M.A.; Cooper, C.E. Interaction of peroxynitrite with mitochondrial cytochrome oxidase. Catalytic production of nitric oxide and irreversible inhibition of enzyme activity (1998), J. Biol. Chem., 273, 30961-30972.
[Tsukita 1999] Tsukita, S.; Koyanagi, S.; Nagata, K.; Koizuka, H.; Akashi, H.; Shimoyama, T.; Tamura, T.; Sone, N. Characterization of a cb-type cytochrome c oxidase from Helicobacter pylori (1999), J. Biochem., 125, 194-201.
[Zhen 1999] Zhen, Y.; Hoganson, C.W.; Babcock, G.T.; Ferguson-Miller, S. Definition of the interaction domain for cytochrome c on cytochrome c oxidase. I. Biochemical, spectral, and kinetic characterization of surface mutants in subunit ii of Rhodobacter sphaeroides cytochrome aa(3) (1999), J. Biol. Chem., 274, 38032-38041.
[Cooper 2003] Cooper, C.E.; Davies, N.A.; Psychoulis, M.; Canevari, L.; Bates, T.E.; Dobbie, M.S.; Casley, C.S.; Sharpe, M.A. Nitric oxide and peroxynitrite cause irreversible increases in the K(m) for oxygen of mitochondrial cytochrome oxidase: in vitro and in vivo studies (2003), Biochim. Biophys. Acta, 1607, 27-34.
[Kornblatt 2003] Kornblatt, J.A.; Hill, B.C.; Marden, M.C. The influence of temperature and osmolyte on the catalytic cycle of cytochrome c oxidase (2003), Eur. J. Biochem., 270, 253-260.
[Lee 2005] Lee, I.; Salomon, A.R.; Ficarro, S.; Mathes, I.; Lottspeich, F.; Grossman, L.; Hüttemann, M. cAMP-dependent tyrosine phosphorylation of subunit I inhibits cytochrome c oxidase activity (2005), J. Biol. Chem., 280, 6094-6110.
[Strom 2004] Strom, E.V.; Dinarieva, T.Y.; Netrusov, A.I. The cytochrome cbo from the obligate methylotroph Methylobacillus flagellatus KT is a cytochrome c oxidase (2004), Microbiology, 73, 124-128.
[Faxen 2006] Faxen, K.; Salomonsson, L.; Adelroth, P.; Brzezinski, P. Inhibition of proton pumping by zinc ions during specific reaction steps in cytochrome c oxidase (2006), Biochim. Biophys. Acta, 1757, 388-394.
[Francia 2007] Francia, F.; Giachini, L.; Boscherini, F.; Venturoli, G.; Capitanio, G.; Martino, P.L.; Papa, S. The inhibitory binding site(s) of Zn2+ in cytochrome c oxidase (2007), FEBS Lett., 581, 611-616.
[Campian 2007] Campian, J.L.; Gao, X.; Qian, M.; Eaton, J.W. Cytochrome C oxidase activity and oxygen tolerance (2007), J. Biol. Chem., 282, 12430-12438.
[Palacios-Callender 2007] Palacios-Callender, M.; Hollis, V.; Frakich, N.; Mateo, J.; Moncada, S. Cytochrome c oxidase maintains mitochondrial respiration during partial inhibition by nitric oxide (2007), J. Cell Sci., 120, 160-165.
[Mason 2006] Mason, M.G.; Nicholls, P.; Wilson, M.T.; Cooper, C.E. Nitric oxide inhibition of respiration involves both competitive (heme) and noncompetitive (copper) binding to cytochrome c oxidase (2006), Proc. Natl. Acad. Sci. USA, 103, 708-713.
[Victor 2007] Victor, E.G.; Zanette, F.; Aguiar, M.R.; Aguiar, C.S.; Cardoso, D.C.; Cristiano, M.P.; Streck, E.L.; Paula, M.M. Effect of ruthenium complexes on the activities of succinate dehydrogenase and cytochrome oxidase (2007), Chem. Biol. Interact., 170, 59-66.
[Hargreaves 2007] Hargreaves, I.P.; Duncan, A.J.; Wu, L.; Agrawal, A.; Land, J.M.; Heales, S.J. Inhibition of mitochondrial complex IV leads to secondary loss complex II-III activity: implications for the pathogenesis and treatment of mitochondrial encephalomyopathies (2007), Mitochondrion, 7, 284-287.
[Guo 2007] Guo, D.; Nguyen, T.; Ogbi, M.; Tawfik, H.; Ma, G.; Yu, Q.; Caldwell, R.W.; Johnson, J.A. Protein kinase C-epsilon coimmunoprecipitates with cytochrome oxidase subunit IV and is associated with improved cytochrome-c oxidase activity and cardioprotection (2007), Am. J. Physiol. Heart Circ. Physiol., 293, H2219-H2230.
[Luque-Ortega 2007] Luque-Ortega, J.R.; Rivas, L. Miltefosine (hexadecylphosphocholine) inhibits cytochrome c oxidase in Leishmania donovani promastigotes (2007), Antimicrob. Agents Chemother., 51, 1327-1332.
[Qin 2007] Qin, L.; Mills, D.A.; Hiser, C.; Murphree, A.; Garavito, R.M.; Ferguson-Miller, S.; Hosler, J. Crystallographic location and mutational analysis of Zn and Cd inhibitory sites and role of lipidic carboxylates in rescuing proton path mutants in cytochrome c oxidase (2007), Biochemistry, 46, 6239-6248.
[Vygodina 2007] Vygodina, T.V.; Konstantinov, A.A. Peroxidase activity of mitochondrial cytochrome c oxidase (2007), Biochemistry (Moscow), 72, 1056-1064.
[Iheagwara 2007] Iheagwara, K.N.; Thom, S.R.; Deutschman, C.S.; Levy, R.J. Myocardial cytochrome oxidase activity is decreased following carbon monoxide exposure (2007), Biochim. Biophys. Acta, 1772, 1112-1116.
[Cooper 2008] Cooper, C.E.; Mason, M.G.; Nicholls, P. A dynamic model of nitric oxide inhibition of mitochondrial cytochrome c oxidase (2008), Biochim. Biophys. Acta, 1777, 867-876.
[Sugio 2008] Sugio, T.; Fujii, M.; Ninomiya, Y.; Kanao, T.; Negishi, A.; Takeuchi, F. Reduction of Hg2+ with reduced mammalian cytochrome c by cytochrome c oxidase purified from a mercury-resistant acidithiobacillus ferrooxidans strain, MON-1 (2008), Biosci. Biotechnol. Biochem., 72, 1756-1763.
[Murray 2007] Murray, J.; Schilling, B.; Row, R.H.; Yoo, C.B.; Gibson, B.W.; Marusich, M.F.; Capaldi, R.A. Small-scale immunopurification of cytochrome c oxidase for a high-throughput multiplexing analysis of enzyme activity and amount (2007), Biotechnol. Appl. Biochem., 48, 167-178.
[Ugidos 2008] Ugidos, A.; Morales, G.; Rial, E.; Williams, H.D.; Rojo, F. The coordinate regulation of multiple terminal oxidases by the Pseudomonas putida ANR global regulator (2008), Environ. Microbiol., 10, 1690-1702.
[Luques 2007] Luques, L.; Shoham, S.; Weinstock, M. Chronic brain cytochrome oxidase inhibition selectively alters hippocampal cholinergic innervation and impairs memory: prevention by ladostigil (2007), Exp. Neurol., 206, 209-219.
[Zuckerbraun 2007] Zuckerbraun, B.S.; Chin, B.Y.; Bilban, M.; dAvila, J.C.; Rao, J.; Billiar, T.R.; Otterbein, L.E. Carbon monoxide signals via inhibition of cytochrome c oxidase and generation of mitochondrial reactive oxygen species (2007), FASEB J., 21, 1099-1106.
[Parihar 2008] Parihar, A.; Vaccaro, P.; Ghafourifar, P. Nitric oxide irreversibly inhibits cytochrome oxidase at low oxygen concentrations: evidence for inverse oxygen concentration-dependent peroxynitrite formation (2008), IUBMB Life, 60, 64-67.
[Li 2007] Li, Y.; DAurelio, M.; Deng, J.H.; Park, J.S.; Manfredi, G.; Hu, P.; Lu, J.; Bai, Y. An assembled complex IV maintains the stability and activity of complex I in mammalian mitochondria (2007), J. Biol. Chem., 282, 17557-17562.
[Borutaite 2007] Borutaite, V.; Brown, G.C. Mitochondrial regulation of caspase activation by cytochrome oxidase and tetramethylphenylenediamine via cytosolic cytochrome c redox state (2007), J. Biol. Chem., 282, 31124-31130.
[Samavati 2008] Samavati, L.; Lee, I.; Mathes, I.; Lottspeich, F.; Huettemann, M. Tumor necrosis factor alpha inhibits oxidative phosphorylation through tyrosine phosphorylation at subunit I of cytochrome c oxidase (2008), J. Biol. Chem., 283, 21134-21144.
[Norman 2007] Norman, J.P.; Perry, S.W.; Kasischke, K.A.; Volsky, D.J.; Gelbard, H.A. HIV-1 trans activator of transcription protein elicits mitochondrial hyperpolarization and respiratory deficit, with dysregulation of complex IV and nicotinamide adenine dinucleotide homeostasis in cortical neurons (2007), J. Immunol., 178, 869-876.
[Jekabsone 2007] Jekabsone, A.; Neher, J.J.; Borutaite, V.; Brown, G.C. Nitric oxide from neuronal nitric oxide synthase sensitises neurons to hypoxia-induced death via competitive inhibition of cytochrome oxidase (2007), J. Neurochem., 103, 346-356.
[Hayzoun 2007] Hayzoun, K.; Lalonde, R.; Mariani, J.; Strazielle, C. Regional variations of cytochrome oxidase activity in the central auditory system of Relnrl-Orl (reeler) mutant mice (2007), Neurosci. Res., 58, 378-385.
[Huettemann 2008] Huettemann, M.; Lee, I.; Kreipke, C.W.; Petrov, T. Suppression of the inducible form of nitric oxide synthase prior to traumatic brain injury improves cytochrome c oxidase activity and normalizes cellular energy levels (2008), Neuroscience, 151, 148-154.
[Kaplan 2007] Kaplan, P.; Tatarkova, Z.; Racay, P.; Lehotsky, J.; Pavlikova, M.; Dobrota, D. Oxidative modifications of cardiac mitochondria and inhibition of cytochrome c oxidase activity by 4-hydroxynonenal (2007), Redox Rep., 12, 211-218.
[Collman 2009a] Collman, J.P.; Dey, A.; Barile, C.J.; Ghosh, S.; Decreau, R.A. Inhibition of electrocatalytic O(2) reduction of functional CcO models by competitive, non-competitive, and mixed inhibitors (2009), Inorg. Chem., 48, 10528-10534.
[Devi 2009] Devi, K.; Kothamasi, D. Pseudomonas fluorescens CHA0 can kill subterranean termite Odontotermes obesus by inhibiting cytochrome c oxidase of the termite respiratory chain (2009), FEMS Microbiol. Lett., 300, 195-200.
[Nuskova 2010] Nuskova, H.; Vrbacky, M.; Drahota, Z.; Houstek, J. Cyanide inhibition and pyruvate-induced recovery of cytochrome c oxidase (2010), J. Bioenerg. Biomembr., 42, 395-403.
[Wishkerman 2011] Wishkerman, A.; Greiner, S.; Ghyczy, M.; Boros, M.; Rausch, T.; Lenhart, K.; Keppler, F. Enhanced formation of methane in plant cell cultures by inhibition of cytochrome c oxidase (2011), Plant Cell Environ., 34, 457-464.
[Leavesley 2010] Leavesley, H.B.; Li, L.; Mukhopadhyay, S.; Borowitz, J.L.; Isom, G.E. Nitrite-mediated antagonism of cyanide inhibition of cytochrome c oxidase in dopamine neurons (2010), Toxicol. Sci., 115, 569-576.
[Unitt 2010] Unitt, D.; Hollis, V.; Palacios-Callender, M.; Frakich, N.; Moncada, S. Inactivation of nitric oxide by cytochrome c oxidase under steady-state oxygen conditions (2010), Biochim. Biophys. Acta, 1797, 371-377.
[Kabashima 2010] Kabashima, Y.; Ueda, N.; Sone, N.; Sakamoto, J. Mutation analysis of the interaction of B-type cytochrome c oxidase with its natural substrate cytochrome c-551 (2010), J. Biosci. Bioeng., 109, 325-330.
[Muramoto 2010] Muramoto, K.; Ohta, K.; Shinzawa-Itoh, K.; Kanda, K.; Taniguchi, M.; Nabekura, H.; Yamashita, E.; Tsukihara, T.; Yoshikawa, S. Bovine cytochrome c oxidase structures enable O2 reduction with minimization of reactive oxygens and provide a proton-pumping gate (2010), Proc. Natl. Acad. Sci. USA, 107, 7740-7745.
[Hiser 2013] Hiser, C.; Buhrow, L.; Liu, J.; Kuhn, L.; Ferguson-Miller, S. A conserved amphipathic ligand binding region influences K-path-dependent activity of cytochrome C oxidase (2013), Biochemistry, 52, 1385-1396 .
[Trubitsina 2015] Trubitsina, L.I.; Tishchenko, S.V.; Gabdulkhakov, A.G.; Lisov, A.V.; Zakharova, M.V.; Leontievsky, A.A. Structural and functional characterization of two-domain laccase from Streptomyces viridochromogenes (2015), Biochimie, 112, 151-159 .